Pathway figure: Next Generation Cereal Crop Yield Enhancement: From Knowledge of Inflorescence Development to Practical Engineering by Genome Editing
Paper: Next Generation Cereal Crop Yield Enhancement: From Knowledge of Inflorescence Development to Practical Engineering by Genome Editing. Lei Liu, et al. Int J Mol Sci. 2021 May;22(10):5167. PMC8153303, F1

Caption: Regulators of cereal inflorescence development. (A) Inflorescence meristem regulators include the receptor and receptor-like proteins TD1/FON1, FEA2, and FEA3. These proteins perceive secreted CLE peptides, including ZmCLE7/FON4 and ZmFCP1. Perception of CLE peptides restricts ZmWUS activity. Downstream signaling components of FEA2 include CT2, ZmCRN, and ZmGB1. The rice DEP1 G protein also contributes to inflorescence meristem regulation through OsCKX2, though it is unclear if it acts in the CLV signaling pathway. (B) Lateral meristem regulators include TB1/TaTB1, D53, OsSPL14/UB2/UB3, OsSPL7, OsSPL17, GT1, and RA2. Inflorescence development and architecture of maize (C), wheat (D), and rice (E). IM, inflorescence meristem; SPM, spikelet pair meristem; SM, spikelet meristem; FM, floral meristem; BM, branch meristem.
